Organism: Arabidopsis thaliana
Source: AraCyc 15.0

Reaction steps:
1. chorismate => isochorismate (EC 5.4.4.2)
   enzyme: isochorismate synthase, encoded by ICS1 (AT1G74710.2); evidence: experimental, PMID 11734859. Note: It was shown that salicylic acid in mutant Arabidopsis plants is catalyzed via isochorismate and that the gene involved encodes an isochorismate synthase (ICS) [PMID 11734859].
   enzyme: isochorismate synthase, encoded by ICS2 (AT1G18870.1); evidence: computational, experimental, PMID 18451262, 11734859
2. H+ + isochorismate + 2-oxoglutarate => 2-succinyl-5-enolpyruvoyl-6-hydroxy-3-cyclohexene-1-carboxylate + CO2 (EC 2.2.1.9)
   enzyme: 2-succinyl-6-hydroxy-2,4-cyclohexadiene-1-carboxylate synthase, encoded by AT1G68890.1; evidence: author statement, experimental, PMID 16617180
3. 2-succinyl-5-enolpyruvoyl-6-hydroxy-3-cyclohexene-1-carboxylate => (1R,6R)-6-hydroxy-2-succinylcyclohexa-2,4-diene-1-carboxylate + pyruvate (EC 4.2.99.20)
   enzyme: 2-succinyl-6-hydroxy-2,4-cyclohexadiene-1-carboxylate synthase, encoded by AT1G68890.1; evidence: computational
4. (1R,6R)-6-hydroxy-2-succinylcyclohexa-2,4-diene-1-carboxylate => 2-succinylbenzoate + H2O (EC 4.2.1.113)
   enzyme: o-succinylbenzoate synthase, encoded by AT1G68890.1; evidence: author statement, experimental, PMID 16617180
5. ATP + 2-succinylbenzoate + coenzyme A => 4-(2'-carboxyphenyl)-4-oxobutyryl-CoA + ADP + phosphate (EC 6.2.1.26)
   enzyme: o-succinylbenzoate-CoA ligase, encoded by AT1G30520.1; evidence: experimental, PMID 18208520
6. H+ + 4-(2'-carboxyphenyl)-4-oxobutyryl-CoA => 1,4-dihydroxy-2-naphthoyl-CoA + H2O (EC 4.1.3.36)
   enzyme: 1,4-dihydroxy-2-naphthoyl-CoA synthase, encoded by AT1G60550.1; evidence: computational
7. 1,4-dihydroxy-2-naphthoyl-CoA + H2O => H+ + 2-carboxy-1,4-naphthoquinol + coenzyme A (EC 3.1.2.28)
   enzyme: 1,4-dihydroxy-2-naphthoyl-CoA thioesterase, encoded by DHNAT2 (AT5G48950.1); located in peroxisome; evidence: experimental, PMID 22372525. Note: In an in vitro assay performed with 90 µM DHNA-CoA, DHNAT2 has a specific activity of 118 +/- 23 µmol h^-1 mg^-1 protein [PMID 22372525].
   enzyme: 1,4-dihydroxy-2-naphthoyl-CoA thioesterase, encoded by DHNAT1 (AT1G48320.1); located in peroxisome; evidence: experimental, PMID 22372525. Note: In an in vitro assay performed with 90 µM DHNA-CoA, DHNAT1 has a specific activity of 74 +/- 21 µmol h^-1 mg^-1 protein [PMID 22372525].
   enzyme: 1,4-dihydroxy-2-naphthoyl-CoA thiolesterase, encoded by AT1G68890.1; evidence: author statement, experimental, PMID 16617180

Genes (7): EDS16, ICS2, PHYLLO, AAE14, ECHID, DHNAT2, DHNAT1

Pathway name: 1,4-dihydroxy-2-naphthoate biosynthesis II (plants)

Identifier: PWY-5791
Synonyms: DHNA biosynthesis
Pathway class: 1,4-Dihydroxy-2-Naphthoate Biosynthesis
Linked pathways: 2-carboxy-1,4-naphthoquinol -> phylloquinol biosynthesis
Evidence: experimental
References: PMID 16617180

Summary:
2-carboxy-1,4-naphthoquinol is a branch point metabolite leading to the biosynthesis of menaquinone (vitamin K2, in bacteria), phylloquinone (vitamin K1 in plants), and many plant pigments, including some two-ring naphthoquinones (such as lawsone and juglone) and the three-ring anthraquinones (such as alizarin and munjistin). These pigments are mostly found in Rubiaceae, where at least some of them are phytoalexins involved in plant defense. Many of these pigments were used as dyes since the early human history.

The benzenoid ring (or A ring) of 1,4-dihydroxy-2-naphthoate is derived from chorismate, derived via the shikimate pathway. The quinone ring (or B ring) is formed by addition of 2-oxoglutarate.

In plant cell cultures protein synthesis and enzyme activities of isochorismate synthase, O-succinylbenzoate synthase, and O-succinylbenzoate-CoA ligase were found coincide with quinone production.

Note that the plant pathway and the bacterial pathway differ at the step of O-succinylbenzoate-CoA ligase. The plant enzyme, shown here, hydrolyzes ATP to ADP and phosphate. The bacterial enzymes, such as o-succinylbenzoate—CoA ligase from Escherichia coli, hydrolyze ATP to AMP and pyrophosphate.
